Megf10 (MGI:MGI:2685177)
GO-CAM causal activity model. Organism: Mus musculus.

Annotated activities:
- Megf10 has complement component C1q complex binding [PMID 27170117]
- Megf10 acts causally upstream of or within engulfment of apoptotic cell (occurs in astrocyte; occurs in cerebellum) [PMID 27170117]
- Megf10 acts causally upstream of or within apoptotic process involved in development (occurs in cerebellum) [PMID 27170117]
- Megf10 acts causally upstream of or within recognition of apoptotic cell [PMID 19915564]
- Megf10 acts causally upstream of or within engulfment of apoptotic cell [PMID 27170117]
- Megf10 acts causally upstream of or within engulfment of apoptotic cell (occurs in cerebellum) [PMID 27170117]
- Megf10 has scavenger receptor activity [PMID 27170117]
Other statements:
- Megf10 (located in phagocytic cup (part of perineuronal satellite cell; part of dorsal root ganglion)) [PMID 19915564]